diacetylmonoxime
Mus musculus, Comparative Toxicogenomics Database, MeSH C004717

Diacetylmonoxime results in decreased expression of protein:
- Cdkn1a, Myod1, Myog (PMID 15252113)

Diacetylmonoxime results in increased expression of protein:
- Cdkn1b (PMID 15252113)
